Organism: Homo sapiens

Regulation collected from pathway and interaction resources:
Binding partners, no direction known: [this gene product] [DIP, HINT; PMID 24814345, 26327385]; RPL8 [DIP, HINT; PMID 24814345, 26327385, 33961781]

Intercellular roles and location: intracellular

Target: RIOX1
Identifier: Q9H6W3
Protein name: Ribosomal oxygenase 1